Regulation of cartilage development enabled by foxe1 Drer
GO-CAM causal activity model. Organism: Danio rerio.

Activities:
1. activity of foxe1 [PMID 36994096]
   is causally upstream of or within regulation of bone development [PMID 36994096]

2. activity of foxe1 [PMID 36994096]
   is causally upstream of or within regulation of cartilage development [PMID 36994096]

3. activity of foxe1 [PMID 36994096]
   is causally upstream of or within neural crest cell migration [PMID 36994096]
Other statements:
- foxe1
- molecular_function
- neural crest cell migration

Gene products: foxe1